PLEKHH1 (Homo sapiens): relations recorded in Comparative Toxicogenomics Database
Gene-to-gene relations here were derived automatically, often by joining two papers through a shared chemical. They need not mean that one gene acts on the other.

PLEKHH1 has its expression controlled by NOG [PMID 27188386].
PLEKHH1 is affected by 17beta-estradiol [PMID 19484750, 31614463, 32622090]; CGP 52608 [PMID 28238834]; FR900359 [PMID 37730182]; N(alpha)-methyl-L-tryptophan [PMID 31054353]; acrylamide [PMID 28959563, 32763439]; all-trans-retinoic acid [PMID 21934132, 33167477]; aristolochic acid A [PMID 33212167]; benzo[a]pyrene [PMID 27901495]; bisphenol A [PMID 31601247, 33670352, 34947998]; dicrotophos [PMID 28302478]; dorsomorphin [PMID 27188386]; fulvestrant [PMID 31601247]; methylmercury chloride [PMID 28001369]; nickel atom [PMID 24768652, 25583101]; p-chloromercuribenzoic acid [PMID 26272509, 27188386]; paracetamol [PMID 22230336, 29067470, 33387578]; quercetin [PMID 21632981]; silicon dioxide [PMID 25895662]; sunitinib [PMID 31533062]; titanium dioxide [PMID 34973136]; valproic acid [PMID 23179753].
PLEKHH1 is in a complex with RORA.